Glycerolipid metabolism in Sungouiella intermedia (part 3 of 3)
Subsystem of sintGEM, a genome-scale metabolic model of Sungouiella intermedia. It holds 327 reactions and 19 genes.

- palmitoleoyl-CoA(4-) + diglyceride (1-18:1, 2-16:1) → coenzyme A + triglyceride (1-18:1, 2-16:1, 3-16:1) in the endoplasmic reticulum membrane. diacylglycerol acyltransferase (1-18:1, 2-16:1, 3-16:1), ER membrane (EC 2.3.1.20, 2.3.1.22, 2.3.1.26), encoded by YNR019W or YOR245C. PMID 22345606.
- stearoyl-CoA + diglyceride (1-18:1, 2-16:1) → coenzyme A + triglyceride (1-18:1, 2-16:1, 3-18:0) in the endoplasmic reticulum membrane. diacylglycerol acyltransferase (1-18:1, 2-16:1, 3-18:0), ER membrane (EC 2.3.1.20, 2.3.1.22, 2.3.1.26), encoded by YNR019W or YOR245C. PMID 22345606.
- oleoyl-CoA + diglyceride (1-18:1, 2-16:1) → coenzyme A + triglyceride (1-18:1, 2-16:1, 3-18:1) in the endoplasmic reticulum membrane. diacylglycerol acyltransferase (1-18:1, 2-16:1, 3-18:1), ER membrane (EC 2.3.1.20, 2.3.1.22, 2.3.1.26), encoded by YNR019W or YOR245C. PMID 22345606.
- H2O + 1,2-diacylglycerol 3-diphosphate (1-16:0, 2-16:1) → phosphatidate (1-16:0, 2-16:1) + phosphate + H+ in the vacuolar membrane. DGPP phosphatase (1-16:0, 2-16:1), vacuolar membrane (EC 3.1.3.4, 3.1.3.81), encoded by YDR284C. PMID 22345606.
- phosphatidate (1-16:0, 2-16:1) + H2O → phosphate + diglyceride (1-16:0, 2-16:1) in the vacuolar membrane. PA phosphatase (1-16:0, 2-16:1), vacuolar membrane (EC 3.1.3.4, 3.1.3.81), encoded by YDR284C. PMID 22345606.
- H2O + 1,2-diacylglycerol 3-diphosphate (1-16:1, 2-16:1) → phosphate + phosphatidate (1-16:1, 2-16:1) + H+ in the vacuolar membrane. DGPP phosphatase (1-16:1, 2-16:1), vacuolar membrane (EC 3.1.3.4, 3.1.3.81), encoded by YDR284C. PMID 22345606.
- H2O + phosphatidate (1-16:1, 2-16:1) → phosphate + diglyceride (1-16:1, 2-16:1) in the vacuolar membrane. PA phosphatase (1-16:1, 2-16:1), vacuolar membrane (EC 3.1.3.4, 3.1.3.81), encoded by YDR284C. PMID 22345606.
- H2O + 1,2-diacylglycerol 3-diphosphate (1-18:0, 2-16:1) → phosphate + phosphatidate (1-18:0, 2-16:1) + H+ in the vacuolar membrane. DGPP phosphatase (1-18:0, 2-16:1), vacuolar membrane (EC 3.1.3.4, 3.1.3.81), encoded by YDR284C. PMID 22345606.
- H2O + phosphatidate (1-18:0, 2-16:1) → phosphate + diglyceride (1-18:0, 2-16:1) in the vacuolar membrane. PA phosphatase (1-18:0, 2-16:1), vacuolar membrane (EC 3.1.3.4, 3.1.3.81), encoded by YDR284C. PMID 22345606.
- H2O + 1,2-diacylglycerol 3-diphosphate (1-18:1, 2-16:1) → phosphate + phosphatidate (1-18:1, 2-16:1) + H+ in the vacuolar membrane. DGPP phosphatase (1-18:1, 2-16:1), vacuolar membrane (EC 3.1.3.4, 3.1.3.81), encoded by YDR284C. PMID 22345606.
- H2O + phosphatidate (1-18:1, 2-16:1) → phosphate + diglyceride (1-18:1, 2-16:1) in the vacuolar membrane. PA phosphatase (1-18:1, 2-16:1), vacuolar membrane (EC 3.1.3.4, 3.1.3.81), encoded by YDR284C. PMID 22345606.
- H2O + 1,2-diacylglycerol 3-diphosphate (1-16:0, 2-18:1) → phosphate + phosphatidate (1-16:0, 2-18:1) + H+ in the vacuolar membrane. DGPP phosphatase (1-16:0, 2-18:1), vacuolar membrane (EC 3.1.3.4, 3.1.3.81), encoded by YDR284C. PMID 22345606.
- H2O + phosphatidate (1-16:0, 2-18:1) → phosphate + diglyceride (1-16:0, 2-18:1) in the vacuolar membrane. PA phosphatase (1-16:0, 2-18:1), vacuolar membrane (EC 3.1.3.4, 3.1.3.81), encoded by YDR284C. PMID 22345606.
- H2O + 1,2-diacylglycerol 3-diphosphate (1-16:1, 2-18:1) → phosphate + phosphatidate (1-16:1, 2-18:1) + H+ in the vacuolar membrane. DGPP phosphatase (1-16:1, 2-18:1), vacuolar membrane (EC 3.1.3.4, 3.1.3.81), encoded by YDR284C. PMID 22345606.
- H2O + phosphatidate (1-16:1, 2-18:1) → phosphate + diglyceride (1-16:1, 2-18:1) in the vacuolar membrane. PA phosphatase (1-16:1, 2-18:1), vacuolar membrane (EC 3.1.3.4, 3.1.3.81), encoded by YDR284C. PMID 22345606.
- H2O + 1,2-diacylglycerol 3-diphosphate (1-18:0, 2-18:1) → phosphate + phosphatidate (1-18:0, 2-18:1) + H+ in the vacuolar membrane. DGPP phosphatase (1-18:0, 2-18:1), vacuolar membrane (EC 3.1.3.4, 3.1.3.81), encoded by YDR284C. PMID 22345606.
- H2O + phosphatidate (1-18:0, 2-18:1) → phosphate + diglyceride (1-18:0, 2-18:1) in the vacuolar membrane. PA phosphatase (1-18:0, 2-18:1), vacuolar membrane (EC 3.1.3.4, 3.1.3.81), encoded by YDR284C. PMID 22345606.
- H2O + 1,2-diacylglycerol 3-diphosphate (1-18:1, 2-18:1) → phosphate + phosphatidate (1-18:1, 2-18:1) + H+ in the vacuolar membrane. DGPP phosphatase (1-18:1, 2-18:1), vacuolar membrane (EC 3.1.3.4, 3.1.3.81), encoded by YDR284C. PMID 22345606.
- H2O + phosphatidate (1-18:1, 2-18:1) → phosphate + diglyceride (1-18:1, 2-18:1) in the vacuolar membrane. PA phosphatase (1-18:1, 2-18:1), vacuolar membrane (EC 3.1.3.4, 3.1.3.81), encoded by YDR284C. PMID 22345606.
- H2O + 1-acyl-sn-glycerol 3-phosphate (16:0) → phosphate + 1-monoglyceride (16:0) in the vacuolar membrane. lysoPA phosphatase (16:0), vacuolar membrane (EC 3.1.3.4, 3.1.3.81), encoded by YDR284C. PMID 22345606.
- H2O + 1-acyl-sn-glycerol 3-phosphate (16:1) → phosphate + 1-monoglyceride (16:1) in the vacuolar membrane. lysoPA phosphatase (16:1), vacuolar membrane (EC 3.1.3.4, 3.1.3.81), encoded by YDR284C. PMID 22345606.
- H2O + 1-acyl-sn-glycerol 3-phosphate (18:0) → phosphate + 1-monoglyceride (18:0) in the vacuolar membrane. lysoPA phosphatase (18:0), vacuolar membrane (EC 3.1.3.4, 3.1.3.81), encoded by YDR284C. PMID 22345606.
- H2O + 1-acyl-sn-glycerol 3-phosphate (18:1) → phosphate + 1-monoglyceride (18:1) in the vacuolar membrane. lysoPA phosphatase (18:1), vacuolar membrane (EC 3.1.3.4, 3.1.3.81), encoded by YDR284C. PMID 22345606.
- H2O + diglyceride (1-16:0, 2-18:1) → H+ + 1-monoglyceride (16:0) + oleate in the mitochondrion. DAG lipase (1-16:0, 2-18:1), mitochondrion (EC 3.1.1.3), encoded by YDR058C. PMID 22345606.
- H2O + diglyceride (1-16:1, 2-18:1) → H+ + oleate + 1-monoglyceride (16:1) in the mitochondrion. DAG lipase (1-16:1, 2-18:1), mitochondrion (EC 3.1.1.3), encoded by YDR058C. PMID 22345606.
- H2O + diglyceride (1-18:0, 2-18:1) → H+ + oleate + 1-monoglyceride (18:0) in the mitochondrion. DAG lipase (1-18:0, 2-18:1), mitochondrion (EC 3.1.1.3), encoded by YDR058C. PMID 22345606.
- H2O + diglyceride (1-18:1, 2-18:1) → H+ + oleate + 1-monoglyceride (18:1) in the mitochondrion. DAG lipase (1-18:1, 2-18:1), mitochondrion (EC 3.1.1.3), encoded by YDR058C. PMID 22345606.
- H2O + phosphatidylcholine (1-16:0, 2-16:1) → H+ + palmitoleate + 1-acylglycerophosphocholine (16:0) in the lipid particle. PC phospholipase A2 (1-16:0, 2-16:1), lipid particle (EC 3.1.1.3), encoded by YKR089C. PMID 22345606.
- H2O + phosphatidylcholine (1-16:1, 2-16:1) → H+ + palmitoleate + 1-acylglycerophosphocholine (16:1) in the lipid particle. PC phospholipase A2 (1-16:1, 2-16:1), lipid particle (EC 3.1.1.3), encoded by YKR089C. PMID 22345606.
- H2O + phosphatidylcholine (1-18:0, 2-16:1) → H+ + palmitoleate + 1-acylglycerophosphocholine (18:0) in the lipid particle. PC phospholipase A2 (1-18:0, 2-16:1), lipid particle (EC 3.1.1.3), encoded by YKR089C. PMID 22345606.
- H2O + phosphatidylcholine (1-18:1, 2-16:1) → H+ + palmitoleate + 1-acylglycerophosphocholine (18:1) in the lipid particle. PC phospholipase A2 (1-18:1, 2-16:1), lipid particle (EC 3.1.1.3), encoded by YKR089C. PMID 22345606.
- H2O + phosphatidylcholine (1-16:0, 2-18:1) → H+ + oleate + 1-acylglycerophosphocholine (16:0) in the lipid particle. PC phospholipase A2 (1-16:0, 2-18:1), lipid particle (EC 3.1.1.3), encoded by YKR089C. PMID 22345606.
- H2O + phosphatidylcholine (1-16:1, 2-18:1) → H+ + oleate + 1-acylglycerophosphocholine (16:1) in the lipid particle. PC phospholipase A2 (1-16:1, 2-18:1), lipid particle (EC 3.1.1.3), encoded by YKR089C. PMID 22345606.
- H2O + phosphatidylcholine (1-18:0, 2-18:1) → H+ + oleate + 1-acylglycerophosphocholine (18:0) in the lipid particle. PC phospholipase A2 (1-18:0, 2-18:1), lipid particle (EC 3.1.1.3), encoded by YKR089C. PMID 22345606.
- H2O + phosphatidylcholine (1-18:1, 2-18:1) → H+ + oleate + 1-acylglycerophosphocholine (18:1) in the lipid particle. PC phospholipase A2 (1-18:1, 2-18:1), lipid particle (EC 3.1.1.3), encoded by YKR089C. PMID 22345606.
- H2O + phosphatidylethanolamine (1-16:0, 2-16:1) → H+ + palmitoleate + 1-acylglycerophosphoethanolamine (16:0) in the lipid particle. PE phospholipase A2 (1-16:0, 2-16:1), lipid particle (EC 3.1.1.3), encoded by YKR089C. PMID 22345606.
- oleoyl-CoA + 1-acylglycerophosphoethanolamine (16:0) → coenzyme A + phosphatidylethanolamine (1-16:0, 2-18:1) in the lipid particle. lysoPE (1-16:0) oleoyl-CoA acyltransferase, lipid particle (EC 3.1.1.3), encoded by YMR313C. PMID 20016004.
- H2O + phosphatidylethanolamine (1-16:0, 2-18:1) → H+ + oleate + 1-acylglycerophosphoethanolamine (16:0) in the lipid particle. PE phospholipase A2 (1-16:0, 2-18:1), lipid particle (EC 3.1.1.3), encoded by YKR089C. PMID 22345606.
- H2O + phosphatidylethanolamine (1-16:1, 2-16:1) → H+ + palmitoleate + 1-acylglycerophosphoethanolamine (16:1) in the lipid particle. PE phospholipase A2 (1-16:1, 2-16:1), lipid particle (EC 3.1.1.3), encoded by YKR089C. PMID 22345606.
- oleoyl-CoA + 1-acylglycerophosphoethanolamine (16:1) → coenzyme A + phosphatidylethanolamine (1-16:1, 2-18:1) in the lipid particle. lysoPE (1-16:1) oleoyl-CoA acyltransferase, lipid particle (EC 3.1.1.3), encoded by YMR313C. PMID 20016004.
- H2O + phosphatidylethanolamine (1-16:1, 2-18:1) → H+ + oleate + 1-acylglycerophosphoethanolamine (16:1) in the lipid particle. PE phospholipase A2 (1-16:1, 2-18:1), lipid particle (EC 3.1.1.3), encoded by YKR089C. PMID 22345606.
- H2O + phosphatidylethanolamine (1-18:0, 2-16:1) → H+ + palmitoleate + 1-acylglycerophosphoethanolamine (18:0) in the lipid particle. PE phospholipase A2 (1-18:0, 2-16:1), lipid particle (EC 3.1.1.3), encoded by YKR089C. PMID 22345606.
- oleoyl-CoA + 1-acylglycerophosphoethanolamine (18:0) → coenzyme A + phosphatidylethanolamine (1-18:0, 2-18:1) in the lipid particle. lysoPE (1-18:0) oleoyl-CoA acyltransferase, lipid particle (EC 3.1.1.3), encoded by YMR313C. PMID 20016004.
- H2O + phosphatidylethanolamine (1-18:0, 2-18:1) → H+ + oleate + 1-acylglycerophosphoethanolamine (18:0) in the lipid particle. PE phospholipase A2 (1-18:0, 2-18:1), lipid particle (EC 3.1.1.3), encoded by YKR089C. PMID 22345606.
- H2O + phosphatidylethanolamine (1-18:1, 2-16:1) → H+ + palmitoleate + 1-acylglycerophosphoethanolamine (18:1) in the lipid particle. PE phospholipase A2 (1-18:1, 2-16:1), lipid particle (EC 3.1.1.3), encoded by YKR089C. PMID 22345606.
- oleoyl-CoA + 1-acylglycerophosphoethanolamine (18:1) → coenzyme A + phosphatidylethanolamine (1-18:1, 2-18:1) in the lipid particle. lysoPE (1-18:1) oleoyl-CoA acyltransferase, lipid particle (EC 3.1.1.3), encoded by YMR313C. PMID 20016004.
- H2O + phosphatidylethanolamine (1-18:1, 2-18:1) → H+ + oleate + 1-acylglycerophosphoethanolamine (18:1) in the lipid particle. PE phospholipase A2 (1-18:1, 2-18:1), lipid particle (EC 3.1.1.3), encoded by YKR089C. PMID 22345606.
- ATP + glycerol → ADP + glycerol 3-phosphate + H+ in the cytoplasm. glycerol kinase (EC 2.7.1.30), encoded by YHL032C.
- glycerol 3-phosphate + H2O → glycerol + phosphate in the cytoplasm. glycerol-3-phosphatase (EC 3.1.3.21), encoded by YIL053W or YIL053W.
- palmitoyl-CoA + diglyceride (1-16:0, 2-16:1) → coenzyme A + triglyceride (1-16:0, 2-16:1, 3-16:0) in the lipid particle. diacylglycerol acyltransferase (1-16:0, 2-16:1, 3-16:0), lipid particle (EC 2.3.1.20, 2.3.1.22), encoded by YOR245C. PMID 22345606.
- triglyceride (1-16:0, 2-16:1, 3-16:0) + H2O → H+ + palmitate + diglyceride (1-16:0, 2-16:1) in the lipid particle. TAG lipase (1-16:0, 2-16:1, 3-16:0), lipid particle (EC 3.1.1.-, 3.1.1.3), encoded by YBR204C or YKR089C or YMR313C or YCR068W. PMID 22345606.
- palmitoleoyl-CoA(4-) + diglyceride (1-16:0, 2-16:1) → coenzyme A + triglyceride (1-16:0, 2-16:1, 3-16:1) in the lipid particle. diacylglycerol acyltransferase (1-16:0, 2-16:1, 3-16:1), lipid particle (EC 2.3.1.20, 2.3.1.22), encoded by YOR245C. PMID 22345606.
- triglyceride (1-16:0, 2-16:1, 3-16:1) + H2O → H+ + palmitoleate + diglyceride (1-16:0, 2-16:1) in the lipid particle. TAG lipase (1-16:0, 2-16:1, 3-16:1), lipid particle (EC 3.1.1.-, 3.1.1.3), encoded by YBR204C or YKR089C or YMR313C. PMID 22345606.
- stearoyl-CoA + diglyceride (1-16:0, 2-16:1) → coenzyme A + triglyceride (1-16:0, 2-16:1, 3-18:0) in the lipid particle. diacylglycerol acyltransferase (1-16:0, 2-16:1, 3-18:0), lipid particle (EC 2.3.1.20, 2.3.1.22), encoded by YOR245C. PMID 22345606.
- triglyceride (1-16:0, 2-16:1, 3-18:0) + H2O → H+ + stearate + diglyceride (1-16:0, 2-16:1) in the lipid particle. TAG lipase (1-16:0, 2-16:1, 3-18:0), lipid particle (EC 3.1.1.-, 3.1.1.3), encoded by YBR204C or YKR089C or YMR313C. PMID 22345606.
- oleoyl-CoA + diglyceride (1-16:0, 2-16:1) → coenzyme A + triglyceride (1-16:0, 2-16:1, 3-18:1) in the lipid particle. diacylglycerol acyltransferase (1-16:0, 2-16:1, 3-18:1), lipid particle (EC 2.3.1.20, 2.3.1.22), encoded by YOR245C. PMID 22345606.
- triglyceride (1-16:0, 2-16:1, 3-18:1) + H2O → H+ + oleate + diglyceride (1-16:0, 2-16:1) in the lipid particle. TAG lipase (1-16:0, 2-16:1, 3-18:1), lipid particle (EC 3.1.1.-, 3.1.1.3), encoded by YBR204C or YKR089C or YMR313C. PMID 22345606.
- diglyceride (1-16:0, 2-16:1) + H2O → H+ + palmitoleate + 1-monoglyceride (16:0) in the lipid particle. DAG lipase (1-16:0, 2-16:1), lipid particle (EC 3.1.1.3), encoded by YMR313C. PMID 22345606.
- H2O + 1-monoglyceride (16:0) → H+ + palmitate + glycerol in the lipid particle. MAG lipase (1-16:0), lipid particle (EC 3.1.1.23), encoded by YKL094W. PMID 22345606.
- palmitoyl-CoA + diglyceride (1-16:0, 2-18:1) → coenzyme A + triglyceride (1-16:0, 2-18:1, 3-16:0) in the lipid particle. diacylglycerol acyltransferase (1-16:0, 2-18:1, 3-16:0), lipid particle (EC 2.3.1.20, 2.3.1.22), encoded by YOR245C. PMID 22345606.
- triglyceride (1-16:0, 2-18:1, 3-16:0) + H2O → H+ + palmitate + diglyceride (1-16:0, 2-18:1) in the lipid particle. TAG lipase (1-16:0, 2-18:1, 3-16:0), lipid particle (EC 3.1.1.-, 3.1.1.3), encoded by YBR204C or YKR089C or YMR313C. PMID 22345606.
- palmitoleoyl-CoA(4-) + diglyceride (1-16:0, 2-18:1) → coenzyme A + triglyceride (1-16:0, 2-18:1, 3-16:1) in the lipid particle. diacylglycerol acyltransferase (1-16:0, 2-18:1, 3-16:1), lipid particle (EC 2.3.1.20, 2.3.1.22), encoded by YOR245C. PMID 22345606.
- triglyceride (1-16:0, 2-18:1, 3-16:1) + H2O → H+ + palmitoleate + diglyceride (1-16:0, 2-18:1) in the lipid particle. TAG lipase (1-16:0, 2-18:1, 3-16:1), lipid particle (EC 3.1.1.-, 3.1.1.3), encoded by YBR204C or YKR089C or YMR313C. PMID 22345606.
- stearoyl-CoA + diglyceride (1-16:0, 2-18:1) → coenzyme A + triglyceride (1-16:0, 2-18:1, 3-18:0) in the lipid particle. diacylglycerol acyltransferase (1-16:0, 2-18:1, 3-18:0), lipid particle (EC 2.3.1.20, 2.3.1.22), encoded by YOR245C. PMID 22345606.
- triglyceride (1-16:0, 2-18:1, 3-18:0) + H2O → H+ + stearate + diglyceride (1-16:0, 2-18:1) in the lipid particle. TAG lipase (1-16:0, 2-18:1, 3-18:0), lipid particle (EC 3.1.1.-, 3.1.1.3), encoded by YBR204C or YKR089C or YMR313C. PMID 22345606.
- oleoyl-CoA + diglyceride (1-16:0, 2-18:1) → coenzyme A + triglyceride (1-16:0, 2-18:1, 3-18:1) in the lipid particle. diacylglycerol acyltransferase (1-16:0, 2-18:1, 3-18:1), lipid particle (EC 2.3.1.20, 2.3.1.22), encoded by YOR245C. PMID 22345606.
- triglyceride (1-16:0, 2-18:1, 3-18:1) + H2O → H+ + oleate + diglyceride (1-16:0, 2-18:1) in the lipid particle. TAG lipase (1-16:0, 2-18:1, 3-18:1), lipid particle (EC 3.1.1.-, 3.1.1.3), encoded by YBR204C or YKR089C or YMR313C. PMID 22345606.
- diglyceride (1-16:0, 2-18:1) + H2O → H+ + oleate + 1-monoglyceride (16:0) in the lipid particle. DAG lipase (1-16:0, 2-18:1), lipid particle (EC 3.1.1.3), encoded by YMR313C. PMID 22345606.
- palmitoyl-CoA + diglyceride (1-16:1, 2-16:1) → coenzyme A + triglyceride (1-16:1, 2-16:1, 3-16:0) in the lipid particle. diacylglycerol acyltransferase (1-16:1, 2-16:1, 3-16:0), lipid particle (EC 2.3.1.20, 2.3.1.22), encoded by YOR245C. PMID 22345606.
- triglyceride (1-16:1, 2-16:1, 3-16:0) + H2O → H+ + palmitate + diglyceride (1-16:1, 2-16:1) in the lipid particle. TAG lipase (1-16:1, 2-16:1, 3-16:0), lipid particle (EC 3.1.1.-, 3.1.1.3), encoded by YBR204C or YKR089C or YMR313C. PMID 22345606.
- palmitoleoyl-CoA(4-) + diglyceride (1-16:1, 2-16:1) → coenzyme A + triglyceride (1-16:1, 2-16:1, 3-16:1) in the lipid particle. diacylglycerol acyltransferase (1-16:1, 2-16:1, 3-16:1), lipid particle (EC 2.3.1.20, 2.3.1.22), encoded by YOR245C. PMID 22345606.
- triglyceride (1-16:1, 2-16:1, 3-16:1) + H2O → H+ + palmitoleate + diglyceride (1-16:1, 2-16:1) in the lipid particle. TAG lipase (1-16:1, 2-16:1, 3-16:1), lipid particle (EC 3.1.1.-, 3.1.1.3), encoded by YBR204C or YKR089C or YMR313C. PMID 22345606.
- stearoyl-CoA + diglyceride (1-16:1, 2-16:1) → coenzyme A + triglyceride (1-16:1, 2-16:1, 3-18:0) in the lipid particle. diacylglycerol acyltransferase (1-16:1, 2-16:1, 3-18:0), lipid particle (EC 2.3.1.20, 2.3.1.22), encoded by YOR245C. PMID 22345606.
- triglyceride (1-16:1, 2-16:1, 3-18:0) + H2O → H+ + stearate + diglyceride (1-16:1, 2-16:1) in the lipid particle. TAG lipase (1-16:1, 2-16:1, 3-18:0), lipid particle (EC 3.1.1.-, 3.1.1.3), encoded by YBR204C or YKR089C or YMR313C. PMID 22345606.
- oleoyl-CoA + diglyceride (1-16:1, 2-16:1) → coenzyme A + triglyceride (1-16:1, 2-16:1, 3-18:1) in the lipid particle. diacylglycerol acyltransferase (1-16:1, 2-16:1, 3-18:1), lipid particle (EC 2.3.1.20, 2.3.1.22), encoded by YOR245C. PMID 22345606.
- triglyceride (1-16:1, 2-16:1, 3-18:1) + H2O → H+ + oleate + diglyceride (1-16:1, 2-16:1) in the lipid particle. TAG lipase (1-16:1, 2-16:1, 3-18:1), lipid particle (EC 3.1.1.-, 3.1.1.3), encoded by YBR204C or YKR089C or YMR313C. PMID 22345606.
- diglyceride (1-16:1, 2-16:1) + H2O → H+ + palmitoleate + 1-monoglyceride (16:1) in the lipid particle. DAG lipase (1-16:1, 2-16:1), lipid particle (EC 3.1.1.3), encoded by YCR068W or YMR313C. PMID 22345606.
- H2O + 1-monoglyceride (16:1) → H+ + palmitoleate + glycerol in the lipid particle. MAG lipase (1-16:1), lipid particle (EC 3.1.1.23), encoded by YKL094W. PMID 22345606.
- palmitoyl-CoA + diglyceride (1-16:1, 2-18:1) → coenzyme A + triglyceride (1-16:1, 2-18:1, 3-16:0) in the lipid particle. diacylglycerol acyltransferase (1-16:1, 2-18:1, 3-16:0), lipid particle (EC 2.3.1.20, 2.3.1.22), encoded by YOR245C. PMID 22345606.
- triglyceride (1-16:1, 2-18:1, 3-16:0) + H2O → H+ + palmitate + diglyceride (1-16:1, 2-18:1) in the lipid particle. TAG lipase (1-16:1, 2-18:1, 3-16:0), lipid particle (EC 3.1.1.-, 3.1.1.3), encoded by YBR204C or YKR089C or YMR313C. PMID 22345606.
- palmitoleoyl-CoA(4-) + diglyceride (1-16:1, 2-18:1) → coenzyme A + triglyceride (1-16:1, 2-18:1, 3-16:1) in the lipid particle. diacylglycerol acyltransferase (1-16:1, 2-18:1, 3-16:1), lipid particle (EC 2.3.1.20, 2.3.1.22), encoded by YOR245C. PMID 22345606.
- triglyceride (1-16:1, 2-18:1, 3-16:1) + H2O → H+ + palmitoleate + diglyceride (1-16:1, 2-18:1) in the lipid particle. TAG lipase (1-16:1, 2-18:1, 3-16:1), lipid particle (EC 3.1.1.-, 3.1.1.3), encoded by YBR204C or YKR089C or YMR313C. PMID 22345606.
- stearoyl-CoA + diglyceride (1-16:1, 2-18:1) → coenzyme A + triglyceride (1-16:1, 2-18:1, 3-18:0) in the lipid particle. diacylglycerol acyltransferase (1-16:1, 2-18:1, 3-18:0), lipid particle (EC 2.3.1.20, 2.3.1.22), encoded by YOR245C. PMID 22345606.
- triglyceride (1-16:1, 2-18:1, 3-18:0) + H2O → H+ + stearate + diglyceride (1-16:1, 2-18:1) in the lipid particle. TAG lipase (1-16:1, 2-18:1, 3-18:0), lipid particle (EC 3.1.1.-, 3.1.1.3), encoded by YBR204C or YKR089C or YMR313C. PMID 22345606.
- oleoyl-CoA + diglyceride (1-16:1, 2-18:1) → coenzyme A + triglyceride (1-16:1, 2-18:1, 3-18:1) in the lipid particle. diacylglycerol acyltransferase (1-16:1, 2-18:1, 3-18:1), lipid particle (EC 2.3.1.20, 2.3.1.22), encoded by YOR245C. PMID 22345606.
- triglyceride (1-16:1, 2-18:1, 3-18:1) + H2O → H+ + oleate + diglyceride (1-16:1, 2-18:1) in the lipid particle. TAG lipase (1-16:1, 2-18:1, 3-18:1), lipid particle (EC 3.1.1.-, 3.1.1.3), encoded by YBR204C or YKR089C or YMR313C. PMID 22345606.
- diglyceride (1-16:1, 2-18:1) + H2O → H+ + oleate + 1-monoglyceride (16:1) in the lipid particle. DAG lipase (1-16:1, 2-18:1), lipid particle (EC 3.1.1.3), encoded by YMR313C. PMID 22345606.
- palmitoyl-CoA + diglyceride (1-18:0, 2-16:1) → coenzyme A + triglyceride (1-18:0, 2-16:1, 3-16:0) in the lipid particle. diacylglycerol acyltransferase (1-18:0, 2-16:1, 3-16:0), lipid particle (EC 2.3.1.20, 2.3.1.22), encoded by YOR245C. PMID 22345606.
- triglyceride (1-18:0, 2-16:1, 3-16:0) + H2O → H+ + palmitate + diglyceride (1-18:0, 2-16:1) in the lipid particle. TAG lipase (1-18:0, 2-16:1, 3-16:0), lipid particle (EC 3.1.1.-, 3.1.1.3), encoded by YBR204C or YKR089C or YMR313C. PMID 22345606.
- palmitoleoyl-CoA(4-) + diglyceride (1-18:0, 2-16:1) → coenzyme A + triglyceride (1-18:0, 2-16:1, 3-16:1) in the lipid particle. diacylglycerol acyltransferase (1-18:0, 2-16:1, 3-16:1), lipid particle (EC 2.3.1.20, 2.3.1.22), encoded by YOR245C. PMID 22345606.
- triglyceride (1-18:0, 2-16:1, 3-16:1) + H2O → H+ + palmitoleate + diglyceride (1-18:0, 2-16:1) in the lipid particle. TAG lipase (1-18:0, 2-16:1, 3-16:1), lipid particle (EC 3.1.1.-, 3.1.1.3), encoded by YBR204C or YKR089C or YMR313C. PMID 22345606.
- stearoyl-CoA + diglyceride (1-18:0, 2-16:1) → coenzyme A + triglyceride (1-18:0, 2-16:1, 3-18:0) in the lipid particle. diacylglycerol acyltransferase (1-18:0, 2-16:1, 3-18:0), lipid particle (EC 2.3.1.20, 2.3.1.22), encoded by YOR245C. PMID 22345606.
- triglyceride (1-18:0, 2-16:1, 3-18:0) + H2O → H+ + stearate + diglyceride (1-18:0, 2-16:1) in the lipid particle. TAG lipase (1-18:0, 2-16:1, 3-18:0), lipid particle (EC 3.1.1.-, 3.1.1.3), encoded by YBR204C or YKR089C or YMR313C. PMID 22345606.
- oleoyl-CoA + diglyceride (1-18:0, 2-16:1) → coenzyme A + triglyceride (1-18:0, 2-16:1, 3-18:1) in the lipid particle. diacylglycerol acyltransferase (1-18:0, 2-16:1, 3-18:1), lipid particle (EC 2.3.1.20, 2.3.1.22), encoded by YOR245C. PMID 22345606.
- triglyceride (1-18:0, 2-16:1, 3-18:1) + H2O → H+ + oleate + diglyceride (1-18:0, 2-16:1) in the lipid particle. TAG lipase (1-18:0, 2-16:1, 3-18:1), lipid particle (EC 3.1.1.-, 3.1.1.3), encoded by YBR204C or YKR089C or YMR313C. PMID 22345606.
- diglyceride (1-18:0, 2-16:1) + H2O → H+ + palmitoleate + 1-monoglyceride (18:0) in the lipid particle. DAG lipase (1-18:0, 2-16:1), lipid particle (EC 3.1.1.3), encoded by YMR313C. PMID 22345606.
- H2O + 1-monoglyceride (18:0) → H+ + stearate + glycerol in the lipid particle. MAG lipase (1-18:0), lipid particle (EC 3.1.1.23), encoded by YKL094W. PMID 22345606.
- palmitoyl-CoA + diglyceride (1-18:0, 2-18:1) → coenzyme A + triglyceride (1-18:0, 2-18:1, 3-16:0) in the lipid particle. diacylglycerol acyltransferase (1-18:0, 2-18:1, 3-16:0), lipid particle (EC 2.3.1.20, 2.3.1.22), encoded by YOR245C. PMID 22345606.
- triglyceride (1-18:0, 2-18:1, 3-16:0) + H2O → H+ + palmitate + diglyceride (1-18:0, 2-18:1) in the lipid particle. TAG lipase (1-18:0, 2-18:1, 3-16:0), lipid particle (EC 3.1.1.-, 3.1.1.3), encoded by YBR204C or YKR089C or YMR313C. PMID 22345606.
- palmitoleoyl-CoA(4-) + diglyceride (1-18:0, 2-18:1) → coenzyme A + triglyceride (1-18:0, 2-18:1, 3-16:1) in the lipid particle. diacylglycerol acyltransferase (1-18:0, 2-18:1, 3-16:1), lipid particle (EC 2.3.1.20, 2.3.1.22), encoded by YOR245C. PMID 22345606.
- triglyceride (1-18:0, 2-18:1, 3-16:1) + H2O → H+ + palmitoleate + diglyceride (1-18:0, 2-18:1) in the lipid particle. TAG lipase (1-18:0, 2-18:1, 3-16:1), lipid particle (EC 3.1.1.-, 3.1.1.3), encoded by YBR204C or YKR089C or YMR313C. PMID 22345606.
- stearoyl-CoA + diglyceride (1-18:0, 2-18:1) → coenzyme A + triglyceride (1-18:0, 2-18:1, 3-18:0) in the lipid particle. diacylglycerol acyltransferase (1-18:0, 2-18:1, 3-18:0), lipid particle (EC 2.3.1.20, 2.3.1.22), encoded by YOR245C. PMID 22345606.
- triglyceride (1-18:0, 2-18:1, 3-18:0) + H2O → H+ + stearate + diglyceride (1-18:0, 2-18:1) in the lipid particle. TAG lipase (1-18:0, 2-18:1, 3-18:0), lipid particle (EC 3.1.1.-, 3.1.1.3), encoded by YBR204C or YKR089C or YMR313C. PMID 22345606.
- oleoyl-CoA + diglyceride (1-18:0, 2-18:1) → coenzyme A + triglyceride (1-18:0, 2-18:1, 3-18:1) in the lipid particle. diacylglycerol acyltransferase (1-18:0, 2-18:1, 3-18:1), lipid particle (EC 2.3.1.20, 2.3.1.22), encoded by YOR245C. PMID 22345606.
- triglyceride (1-18:0, 2-18:1, 3-18:1) + H2O → H+ + oleate + diglyceride (1-18:0, 2-18:1) in the lipid particle. TAG lipase (1-18:0, 2-18:1, 3-18:1), lipid particle (EC 3.1.1.-, 3.1.1.3), encoded by YBR204C or YKR089C or YMR313C. PMID 22345606.
- diglyceride (1-18:0, 2-18:1) + H2O → H+ + oleate + 1-monoglyceride (18:0) in the lipid particle. DAG lipase (1-18:0, 2-18:1), lipid particle (EC 3.1.1.3), encoded by YMR313C. PMID 22345606.
- palmitoyl-CoA + diglyceride (1-18:1, 2-16:1) → coenzyme A + triglyceride (1-18:1, 2-16:1, 3-16:0) in the lipid particle. diacylglycerol acyltransferase (1-18:1, 2-16:1, 3-16:0), lipid particle (EC 2.3.1.20, 2.3.1.22), encoded by YOR245C. PMID 22345606.
- triglyceride (1-18:1, 2-16:1, 3-16:0) + H2O → H+ + palmitate + diglyceride (1-18:1, 2-16:1) in the lipid particle. TAG lipase (1-18:1, 2-16:1, 3-16:0), lipid particle (EC 3.1.1.-, 3.1.1.3), encoded by YBR204C or YKR089C or YMR313C. PMID 22345606.
- palmitoleoyl-CoA(4-) + diglyceride (1-18:1, 2-16:1) → coenzyme A + triglyceride (1-18:1, 2-16:1, 3-16:1) in the lipid particle. diacylglycerol acyltransferase (1-18:1, 2-16:1, 3-16:1), lipid particle (EC 2.3.1.20, 2.3.1.22), encoded by YOR245C. PMID 22345606.
- triglyceride (1-18:1, 2-16:1, 3-16:1) + H2O → H+ + palmitoleate + diglyceride (1-18:1, 2-16:1) in the lipid particle. TAG lipase (1-18:1, 2-16:1, 3-16:1), lipid particle (EC 3.1.1.-, 3.1.1.3), encoded by YBR204C or YKR089C or YMR313C. PMID 22345606.
- stearoyl-CoA + diglyceride (1-18:1, 2-16:1) → coenzyme A + triglyceride (1-18:1, 2-16:1, 3-18:0) in the lipid particle. diacylglycerol acyltransferase (1-18:1, 2-16:1, 3-18:0), lipid particle (EC 2.3.1.20, 2.3.1.22), encoded by YOR245C. PMID 22345606.
- triglyceride (1-18:1, 2-16:1, 3-18:0) + H2O → H+ + stearate + diglyceride (1-18:1, 2-16:1) in the lipid particle. TAG lipase (1-18:1, 2-16:1, 3-18:0), lipid particle (EC 3.1.1.-, 3.1.1.3), encoded by YBR204C or YKR089C or YMR313C. PMID 22345606.
- oleoyl-CoA + diglyceride (1-18:1, 2-16:1) → coenzyme A + triglyceride (1-18:1, 2-16:1, 3-18:1) in the lipid particle. diacylglycerol acyltransferase (1-18:1, 2-16:1, 3-18:1), lipid particle (EC 2.3.1.20, 2.3.1.22), encoded by YOR245C. PMID 22345606.
- triglyceride (1-18:1, 2-16:1, 3-18:1) + H2O → H+ + oleate + diglyceride (1-18:1, 2-16:1) in the lipid particle. TAG lipase (1-18:1, 2-16:1, 3-18:1), lipid particle (EC 3.1.1.-, 3.1.1.3), encoded by YBR204C or YKR089C or YMR313C. PMID 22345606.
- diglyceride (1-18:1, 2-16:1) + H2O → H+ + palmitoleate + 1-monoglyceride (18:1) in the lipid particle. DAG lipase (1-18:1, 2-16:1), lipid particle (EC 3.1.1.3), encoded by YMR313C. PMID 22345606.
- H2O + 1-monoglyceride (18:1) → H+ + oleate + glycerol in the lipid particle. MAG lipase (1-18:1), lipid particle (EC 3.1.1.23), encoded by YKL094W. PMID 22345606.
- palmitoyl-CoA + diglyceride (1-18:1, 2-18:1) → coenzyme A + triglyceride (1-18:1, 2-18:1, 3-16:0) in the lipid particle. diacylglycerol acyltransferase (1-18:1, 2-18:1, 3-16:0), lipid particle (EC 2.3.1.20, 2.3.1.22), encoded by YOR245C. PMID 22345606.
- triglyceride (1-18:1, 2-18:1, 3-16:0) + H2O → H+ + palmitate + diglyceride (1-18:1, 2-18:1) in the lipid particle. TAG lipase (1-18:1, 2-18:1, 3-16:0), lipid particle (EC 3.1.1.-, 3.1.1.3), encoded by YBR204C or YKR089C or YMR313C. PMID 22345606.
- palmitoleoyl-CoA(4-) + diglyceride (1-18:1, 2-18:1) → coenzyme A + triglyceride (1-18:1, 2-18:1, 3-16:1) in the lipid particle. diacylglycerol acyltransferase (1-18:1, 2-18:1, 3-16:1), lipid particle (EC 2.3.1.20, 2.3.1.22), encoded by YOR245C. PMID 22345606.
- triglyceride (1-18:1, 2-18:1, 3-16:1) + H2O → H+ + palmitoleate + diglyceride (1-18:1, 2-18:1) in the lipid particle. TAG lipase (1-18:1, 2-18:1, 3-16:1), lipid particle (EC 3.1.1.-, 3.1.1.3), encoded by YBR204C or YKR089C or YMR313C. PMID 22345606.
- stearoyl-CoA + diglyceride (1-18:1, 2-18:1) → coenzyme A + triglyceride (1-18:1, 2-18:1, 3-18:0) in the lipid particle. diacylglycerol acyltransferase (1-18:1, 2-18:1, 3-18:0), lipid particle (EC 2.3.1.20, 2.3.1.22), encoded by YOR245C. PMID 22345606.
- triglyceride (1-18:1, 2-18:1, 3-18:0) + H2O → H+ + stearate + diglyceride (1-18:1, 2-18:1) in the lipid particle. TAG lipase (1-18:1, 2-18:1, 3-18:0), lipid particle (EC 3.1.1.-, 3.1.1.3), encoded by YBR204C or YKR089C or YMR313C. PMID 22345606.
- oleoyl-CoA + diglyceride (1-18:1, 2-18:1) → coenzyme A + triglyceride (1-18:1, 2-18:1, 3-18:1) in the lipid particle. diacylglycerol acyltransferase (1-18:1, 2-18:1, 3-18:1), lipid particle (EC 2.3.1.20, 2.3.1.22), encoded by YOR245C. PMID 22345606.
- triglyceride (1-18:1, 2-18:1, 3-18:1) + H2O → H+ + oleate + diglyceride (1-18:1, 2-18:1) in the lipid particle. TAG lipase (1-18:1, 2-18:1, 3-18:1), lipid particle (EC 3.1.1.-, 3.1.1.3), encoded by YBR204C or YKR089C or YMR313C. PMID 22345606.
- diglyceride (1-18:1, 2-18:1) + H2O → H+ + oleate + 1-monoglyceride (18:1) in the lipid particle. DAG lipase (1-18:1, 2-18:1), lipid particle (EC 3.1.1.3), encoded by YMR313C. PMID 22345606.